MNXR175837: RXN-10794.c

Reaction: acetyl-CoA (MNXM1104266) + 5 malonyl-CoA (MNXM1106093) + 4 H(+) (MNXM1) = 5 CO2 (MNXM13) + 6 CoA (MNXM727276) + 6-(2,4-dihydroxy-6-methylphenyl)-4-hydroxypyran-2-one (MNXM8717) + H2O (WATER)
Mass and charge balanced.
Compounds:
- acetyl-CoA (MNXM1104266; chebi:57288), C23H34N7O17P3S, charge -4, SMILES CC(=O)SCCNC(=O)CCNC(=O)[C@H](O)C(C)(C)COP(=O)([O-])OP(=O)([O-])OC[C@H]1O[C@@H](N2C=NC3=C2N=CN=C3N)[C@H](O)[C@@H]1OP(=O)([O-])[O-]
- malonyl-CoA (MNXM1106093; chebi:57384), C24H33N7O19P3S, charge -5, SMILES CC(C)(COP(=O)([O-])OP(=O)([O-])OC[C@H]1O[C@@H](N2C=NC3=C2N=CN=C3N)[C@H](O)[C@@H]1OP(=O)([O-])[O-])[C@@H](O)C(=O)NCCC(=O)NCCSC(=O)CC(=O)[O-]
- H(+) (MNXM1; mnx:PROTON), H, charge 1, SMILES [H+]
- CO2 (MNXM13; chebi:16526), CO2, charge 0, SMILES O=C=O
- CoA (MNXM727276; chebi:57287), C21H32N7O16P3S, charge -4, SMILES CC(C)(COP(=O)([O-])OP(=O)([O-])OC[C@H]1O[C@@H](N2C=NC3=C2N=CN=C3N)[C@H](O)[C@@H]1OP(=O)([O-])[O-])[C@@H](O)C(=O)NCCC(=O)NCCS
- 6-(2,4-dihydroxy-6-methylphenyl)-4-hydroxypyran-2-one (MNXM8717; metacycM:CPD-11553), C12H9O5, charge -1, SMILES CC1=CC(O)=CC(O)=C1C1=CC([O-])=CC(=O)O1
- H2O (WATER; mnx:WATER), H2O, charge 0, SMILES [H]O[H]

The same reaction in each source database:
- ModelSEED rxn21128 (RXN-10794.c): Acetyl-CoA + 5 H+ + 5 Malonyl-CoA = H2O + 6 CoA + 5 CO2 + hexaketide pyrone
